Pathway figure: EETs reduces LPS-induced hyperpermeability by targeting GRP78 mediated Src activation and subsequent Rho/ROCK signaling pathway
Paper: EETs reduces LPS-induced hyperpermeability by targeting GRP78 mediated Src activation and subsequent Rho/ROCK signaling pathway. Ruolan Dong, et al. Oncotarget. 2017 Aug 1;8(31):50958-50971. PMC5584221, F9
Text mining of the figure suggests these Homo sapiens genes: SRC, CDH5, CTNNB1
Text mining of the figure suggests these Mus musculus genes: Src, Cdh5, Ctnnb1

Caption: AS indicated, LPS promoted GRP78/Src interaction and subsequent activation, leading to increased ROS generation and Rho activation, however, by suppressing GRP78/Src interaction, the CYP2J2-EETs inhibited ROS production and Rho-ROCK activation. At the same time, VE-cadherin and MLC phosphorylation was also interrupted, thus suppressed LPS induced barrier dysfunction eventually.
